anthranilate degradation III (anaerobic)

2 reactions in ModelSEED biochemistry, ordered through shared intermediates.

1. Anthranilate:CoA ligase (AMP-forming) (rxn00723): ATP + CoA + Anthranilate <=> PPi + AMP + Anthranilyl-CoA. EC 6.2.1.32; dG'0 -2.8 +/- 0.4 kcal/mol (eQuilibrator)
2. R05585 (rxn03865): 3 H+ + Anthranilyl-CoA <=> NH3 + Benzoyl-CoA. EC 1.4.-.-

Classes: 2-Aminobenzoate Degradation; Aromatic Compound Degradation; Degradation/Utilization/Assimilation

Contained in: anaerobic aromatic compound degradation (Thauera aromatica)